MNXR193369: S-adenosyl-L-methionine:3-amino-4-hydroxybenzoate 4-O-methyltransferase

Reaction: S-adenosyl-L-homocysteine (MNXM1102167) + 3-amino-2-hydroxy-4-methoxybenzoate (MNXM1132426) + H(+) (MNXM1) = 3-amino-2,4-dihydroxybenzoate (MNXM1132425) + S-adenosyl-L-methionine (MNXM1363767)
Mass and charge balanced.
Compounds:
- S-adenosyl-L-homocysteine (MNXM1102167; chebi:57856), C14H20N6O5S, charge 0, SMILES NC1=NC=NC2=C1N=CN2[C@@H]1O[C@H](CSCC[C@H]([NH3+])C(=O)[O-])[C@@H](O)[C@H]1O
- 3-amino-2-hydroxy-4-methoxybenzoate (MNXM1132426; chebi:180662), C8H8NO4, charge -1, SMILES COC1=CC=C(C(=O)[O-])C(O)=C1N
- H(+) (MNXM1; mnx:PROTON), H, charge 1, SMILES [H+]
- 3-amino-2,4-dihydroxybenzoate (MNXM1132425; chebi:180657), C7H6NO4, charge -1, SMILES NC1=C(O)C(C(=O)[O-])=CC=C1O
- S-adenosyl-L-methionine (MNXM1363767; chebi:59789), C15H23N6O5S, charge 1, SMILES C[S+](CC[C@H]([NH3+])C(=O)[O-])C[C@H]1O[C@@H](N2C=NC3=C2N=CN=C3N)[C@H](O)[C@@H]1O
EC numbers: 2.1.1.380 (3-amino-4-hydroxybenzoate 4-O-methyltransferase)

The same reaction in each source database:
- KEGG R12928 (S-adenosyl-L-methionine:3-amino-4-hydroxybenzoate 4-O-methyltransferase): S-Adenosyl-L-methionine + 3-Amino-2,4-dihydroxybenzoate <=> S-Adenosyl-L-homocysteine + 3-Amino-2-hydroxy-4-methoxybenzoate
- MetaCyc RXN-21733: S-adenosyl-L-methionine + 3-amino-2,4-dihydroxybenzoate => S-adenosyl-L-homocysteine + 3-amino-2-hydroxy-4-methoxybenzoate + H+
- Rhea 69000: 3-amino-2,4-dihydroxybenzoate + S-adenosyl-L-methionine = 3-amino-2-hydroxy-4-methoxybenzoate + S-adenosyl-L-homocysteine + H(+)
